MNXR192794: C-terminal [mycofactocin precursor peptide]-glycyl-L-valyl-L-tyrosine L-tyrosine-carboxylyase

Reaction: 5'-deoxyadenosine (MNXM1103313) + C-Terminal [mycofactocin precursor peptide]-glycyl-L-valyl-4-[2-aminoethenyl]phenol (MNXM1133745) + CO2 (MNXM13) + L-methionine (MNXM738804) = C-Terminal [mycofactocin precursor peptide]-glycyl-L-valyl-L-tyrosine (MNXM1133744) + S-adenosyl-L-methionine (MNXM1363767)
Not balanced or not checked.
Compounds:
- 5'-deoxyadenosine (MNXM1103313; chebi:17319), C10H13N5O3, charge 0, SMILES C[C@H]1O[C@@H](N2C=NC3=C2N=CN=C3N)[C@H](O)[C@@H]1O
- C-Terminal [mycofactocin precursor peptide]-glycyl-L-valyl-4-[2-aminoethenyl]phenol (MNXM1133745; keggC:C22345), C15H20N3O3*, charge 0, SMILES [*]NCC(=O)N[C@H](C(=O)N/C=C/C1=CC=C(O)C=C1)C(C)C
- CO2 (MNXM13; chebi:16526), CO2, charge 0, SMILES O=C=O
- L-methionine (MNXM738804; chebi:57844), C5H11NO2S, charge 0, SMILES CSCC[C@H]([NH3+])C(=O)[O-]
- C-Terminal [mycofactocin precursor peptide]-glycyl-L-valyl-L-tyrosine (MNXM1133744; keggC:C22344), C16H22N3O5*, charge 0, SMILES [*]NCC(=O)N[C@H](C(=O)N[C@@H](CC1=CC=C(O)C=C1)C(=O)O)C(C)C
- S-adenosyl-L-methionine (MNXM1363767; chebi:59789), C15H23N6O5S, charge 1, SMILES C[S+](CC[C@H]([NH3+])C(=O)[O-])C[C@H]1O[C@@H](N2C=NC3=C2N=CN=C3N)[C@H](O)[C@@H]1O
EC numbers: 1.3.98.7 ([mycofactocin precursor peptide]-tyrosine decarboxylase)

The same reaction in each source database:
- KEGG R12724 (C-terminal [mycofactocin precursor peptide]-glycyl-L-valyl-L-tyrosine L-tyrosine-carboxylyase): C-Terminal [mycofactocin precursor peptide]-glycyl-L-valyl-L-tyrosine + S-Adenosyl-L-methionine <=> C-Terminal [mycofactocin precursor peptide]-glycyl-L-valyl-4-[2-aminoethenyl]phenol + CO2 + 5'-Deoxyadenosine + L-Methionine
